Regulon: YdcR regulon
Species: Pseudomonas fluorescens Pf-5
Database: RegPrecise 3
Regulator family: GntR/MocR
Regulator locus tag: PFL_2868
Regulog: YdcR - Pseudomonadaceae
Regulator type: Transcription factor
Size: 8 genes in 4 operons
Method: comparative genomics reconstruction; positions are relative to the first gene's start codon

Regulated operons:
- gadh3-gadh1-gadh2. Site: AGCTGATCCGCTTTT-(9)-TTCTGATCTTTTTTT at -203 (score 7.8). Genes: gadh3 (PFL_0053): Gluconate 2-dehydrogenase (EC 1.1.99.3), membrane-bound, gamma subunit; gadh1 (PFL_0054): Gluconate 2-dehydrogenase (EC 1.1.99.3), membrane-bound, flavoprotein; gadh2 (PFL_0055): Gluconate 2-dehydrogenase (EC 1.1.99.3), membrane-bound, cytochrome c.
- ccoN. Site: ATCTGATCCGTATTA-(9)-TTCTGAGCCTGTTTT at -120 (score 8.1). Genes: ccoN (PFL_2834): Cytochrome c oxidase subunit CcoN (EC 1.9.3.1).
- COG0348-ydcR. Site: ATCTGATCCGGTTTT-(9)-ACCTGAGTCTGTTAT at -97 (score 9.4). Genes: COG0348 (PFL_2869): Polyferredoxin; ydcR (PFL_2868): Transcriptional regulator, GntR family.
- cysI-COG3749. Site: GGCTGATATGGTTTT-(9)-ACCTGAATCTGTAAC at -118 (score 7.1). Genes: cysI (PFL_2835): Sulfite reductase [NADPH] hemoprotein beta-component (EC 1.8.1.2); COG3749 (PFL_2836): Oxidoreductase probably involved in sulfite reduction.
